comA regulon
Bacillus subtilis subsp. subtilis str. 168, Abasy Atlas

Regulator gene: BSU31680, two-component response quorum-sensing regulator

Activated targets (25):
- fabD (BSU15900), malonyl CoA-acyl carrier protein transacylase: weak evidence
- fabG (BSU15910), oxidoreductase: weak evidence
- acpA (BSU15920), acyl carrier protein: weak evidence
- degQ (BSU31720), degradation enzyme regulation protein DegQ: weak evidence
- ycxA (BSU03530), MFS transporter: weak evidence
- pel (BSU07560), pectate lyase: weak evidence
- rapI (BSU05010), response regulator aspartate phosphatase I: weak evidence
- phrC (BSU03780), phosphatase RapC inhibitor: weak evidence
- rapC (BSU03770), response regulator aspartate phosphatase C: weak evidence
- rapA (BSU12430), response regulator aspartate phosphatase A: weak evidence
- rapF (BSU37460), response regulator aspartate phosphatase F: weak evidence
- rapE (BSU25830), response regulator aspartate phosphatase E: weak evidence
- phrI (BSU05020), secreted regulator of the activity of phosphatase RapI: weak evidence
- plsX (BSU15890), phosphate acyltransferase: weak evidence
- phrA (BSU12440), phosphatase RapA inhibitor: weak evidence
- phrF (BSU37470), phosphatase RapF inhibitor: weak evidence
- fapR (BSU15880), transcription factor controlling fatty acid and phospholipid metabolism (FapR-malonyl-Coa): weak evidence
- phrE (BSU25840), phosphatase RapE inhibitor: weak evidence
- ywhH (BSU37480), hypothetical protein: weak evidence
- srfAA (BSU03480), surfactin synthase subunit 1: weak evidence
- srfAC (BSU03510), surfactin synthase subunit 3: weak evidence
- srfAB (BSU03490), surfactin synthase subunit 2: weak evidence
- srfAD (BSU03520), surfactin synthase thioesterase subunit: weak evidence
- lutP (BSU34190), L-lactate permease: weak evidence
- comS (BSU03500), competence protein S: weak evidence
